Pentose phosphate pathway in Thermotoga maritima MSB8
Subsystem of Published model T_Maritima, a genome-scale metabolic model of Thermotoga maritima MSB8. It holds 11 reactions and 12 genes.
The model file names no subsystems; reactions are grouped by the subsystem or pathway that their identifiers have in BiGG, VMH, KEGG or MetaCyc, so a group may be only a fragment of its pathway.

reaction | equation | compartment | EC | gene rule | PMID
DRPAr: deoxyribose-phosphate aldolase reversible | 2-Deoxy-D-ribose 5-phosphate <-> Acetaldehyde + Glyceraldehyde 3-phosphate | cytoplasm | - | TM_1559 | -
EDA_R: 2-dehydro-3-deoxy-phosphogluconate aldolase | 2-Dehydro-3-deoxy-D-gluconate 6-phosphate <-> Glyceraldehyde 3-phosphate + Pyruvate | cytoplasm | - | TM_0066 | -
TALA: transaldolase | Glyceraldehyde 3-phosphate + Sedoheptulose 7-phosphate <-> D-Erythrose 4-phosphate + D-Fructose 6-phosphate | cytoplasm | 2.2.1.2 | TM_0295 | -
FBA3: Sedoheptulose 1,7-bisphosphate D-glyceraldehyde-3-phosphate-lyase | Sedoheptulose 1,7-bisphosphate <-> Dihydroxyacetone phosphate + D-Erythrose 4-phosphate | cytoplasm | 4.1.2, 4.1.2.13 | TM_0273 | -
TKT2: transketolase | D-Erythrose 4-phosphate + D-Xylulose 5-phosphate <-> D-Fructose 6-phosphate + Glyceraldehyde 3-phosphate | cytoplasm | 2.2.1.1 | TM_1762 or (TM_0953 and TM_0954) | -
TKT1: transketolase | alpha-D-Ribose 5-phosphate + D-Xylulose 5-phosphate <-> Glyceraldehyde 3-phosphate + Sedoheptulose 7-phosphate | cytoplasm | 2.2.1.1 | TM_1762 or (TM_0953 and TM_0954) | -
G6PDH2: glucose 6-phosphate dehydrogenase | D-Glucose 6-phosphate + NADP+ -> 6-phospho-D-glucono-1,5-lactone + H+ + NADPH | cytoplasm | - | TM_1155 | -
PGL: 6-phosphogluconolactonase | 6-phospho-D-glucono-1,5-lactone + H2O -> 6-Phospho-D-gluconate + H+ | cytoplasm | 3.1.1.31 | TM_1154 | -
GND: phosphogluconate dehydrogenase | 6-Phospho-D-gluconate + NADP+ -> CO2 + NADPH + D-Ribulose 5-phosphate | cytoplasm | 1.1.1.351, 1.1.1.44 | TM_0438 | -
RPE: ribulose 5-phosphate 3-epimerase | D-Ribulose 5-phosphate <-> D-Xylulose 5-phosphate | cytoplasm | 5.1.3.1 | TM_1718 | -
RPI: ribose-5-phosphate isomerase | alpha-D-Ribose 5-phosphate <-> D-Ribulose 5-phosphate | cytoplasm | 5.3.1.6 | TM_1080 | -

Genes: TM_1559, TM_0066, TM_0273, TM_1155, TM_0438, TM_1154, TM_1718, TM_1080, TM_0295, TM_1762, TM_0953, TM_0954